UMP biosynthesis via de novo pathway in Thermoanaerobacter pseudethanolicus (strain ATCC 33223 / 39E) (Clostridium thermohydrosulfuricum)

Class: Pyrimidine metabolism

Sub-pathway: (S)-dihydroorotate from bicarbonate
Step 1 of 3: Carbamoyl phosphate synthase large chain, gene carB (Teth39_0228), UniProt B0KBW4, EC 6.3.4.16, 6.3.5.5
  hydrogencarbonate + L-glutamine + 2 ATP + H2O = carbamoyl phosphate + L-glutamate + 2 ADP + phosphate + 2 H(+) [RHEA:18633]
  hydrogencarbonate + NH4(+) + 2 ATP = carbamoyl phosphate + 2 ADP + phosphate + 2 H(+) [RHEA:18029]
  Cofactors: Mg(2+), Mn(2+)
  Function: Large subunit of the glutamine-dependent carbamoyl phosphate synthetase (CPSase). CPSase catalyzes the formation of carbamoyl phosphate from the ammonia moiety of glutamine, carbonate, and phosphate donated by ATP, constituting the first step of 2 biosynthetic pathways, one leading to arginine and/or urea and the other to pyrimidine nucleotides. The large subunit (synthetase) binds the substrates ammonia (free or transferred from glutamine from the small subunit), hydrogencarbonate and ATP and carries out an ATP-coupled ligase reaction, activating hydrogencarbonate by forming carboxy phosphate which reacts with ammonia to form carbamoyl phosphate.
  Evidence for the pathway: by sequence model
Step 3 of 3: Dihydroorotase, gene pyrC (Teth39_1344), UniProt B0KA35, EC 3.5.2.3
  (S)-dihydroorotate + H2O = N-carbamoyl-L-aspartate + H(+) [RHEA:24296]
  Cofactors: Zn(2+)
  Function: Catalyzes the reversible cyclization of carbamoyl aspartate to dihydroorotate.
  Evidence for the pathway: by sequence model

Sub-pathway: orotate from (S)-dihydroorotate (NAD(+) route)
Step 1 of 1: Dihydroorotate dehydrogenase B (NAD(+)), catalytic subunit, gene pyrD (Teth39_1341), UniProt B0KA32, EC 1.3.1.14
  (S)-dihydroorotate + NAD(+) = orotate + NADH + H(+) [RHEA:13513]
  Cofactors: FMN
  Location: Cytoplasm
  Function: Catalyzes the conversion of dihydroorotate to orotate with NAD(+) as electron acceptor.

Sub-pathway: UMP from orotate
Step 1 of 2: Orotate phosphoribosyltransferase, gene pyrE (Teth39_1340), UniProt B0KA31, EC 2.4.2.10
  orotidine 5'-phosphate + diphosphate = orotate + 5-phospho-alpha-D-ribose 1-diphosphate [RHEA:10380]
  Cofactors: Mg(2+)
  Function: Catalyzes the transfer of a ribosyl phosphate group from 5-phosphoribose 1-diphosphate to orotate, leading to the formation of orotidine monophosphate (OMP).
  Evidence for the pathway: by sequence model
Step 2 of 2: Orotidine 5'-phosphate decarboxylase, gene pyrF (Teth39_1343), UniProt B0KA34, EC 4.1.1.23
  orotidine 5'-phosphate + H(+) = UMP + CO2 [RHEA:11596]
  Evidence for the pathway: by sequence model
